Histidine Metabolism in Shigella flexneri 5 str. 8401
Subsystem of iSFV_1184, a genome-scale metabolic model of Shigella flexneri 5 str. 8401. It holds 10 reactions and 9 genes.

- ATP + Alpha-D-Ribose 5-phosphate <=> AMP + H+ + 5-Phospho-alpha-D-ribose 1-diphosphate in the cytosol. Phosphoribosylpyrophosphate synthetase (EC 2.7.6.1), encoded by prsA.
- ATP + 5-Phospho-alpha-D-ribose 1-diphosphate => Diphosphate + 1-(5-Phosphoribosyl)-ATP in the cytosol. ATP phosphoribosyltransferase (EC 2.4.2.17), encoded by hisG.
- H2O + 1-(5-Phosphoribosyl)-ATP => H+ + Diphosphate + 1-(5-Phosphoribosyl)-AMP in the cytosol. Phosphoribosyl-ATP pyrophosphatase (EC 3.6.1.31), encoded by hisI.
- H2O + 1-(5-Phosphoribosyl)-AMP => 1-(5-Phosphoribosyl)-5-[(5-phosphoribosylamino)methylideneamino]imidazole-4-carboxamide in the cytosol. Phosphoribosyl-AMP cyclohydrolase (EC 3.5.4.19), encoded by hisI.
- 1-(5-Phosphoribosyl)-5-[(5-phosphoribosylamino)methylideneamino]imidazole-4-carboxamide <=> 5-[(5-phospho-1-deoxyribulos-1-ylamino)methylideneamino]-1-(5-phosphoribosyl)imidazole-4-carboxamide in the cytosol. 1-(5-phosphoribosyl)-5-[(5-phosphoribosylamino)methylideneamino)imidazole-4-carboxamide isomerase (EC 5.3.1.16), encoded by hisA.
- L-Glutamine + 5-[(5-phospho-1-deoxyribulos-1-ylamino)methylideneamino]-1-(5-phosphoribosyl)imidazole-4-carboxamide => 5-Amino-1-(5-Phospho-D-ribosyl)imidazole-4-carboxamide + D-erythro-1-(Imidazol-4-yl)glycerol 3-phosphate + L-Glutamate + H+ in the cytosol. Imidazole-glycerol-3-phosphate synthase (EC 4.1.3.-, 2.4.2.-), encoded by hisH and hisF.
- D-erythro-1-(Imidazol-4-yl)glycerol 3-phosphate => H2O + 3-(Imidazol-4-yl)-2-oxopropyl phosphate in the cytosol. Imidazoleglycerol-phosphate dehydratase (EC 4.2.1.19), encoded by hisB.
- L-Glutamate + 3-(Imidazol-4-yl)-2-oxopropyl phosphate => 2-Oxoglutarate + L-Histidinol phosphate in the cytosol. Histidinol-phosphate transaminase (EC 2.6.1.9), encoded by hisC.
- H2O + L-Histidinol phosphate => L-Histidinol + Phosphate in the cytosol. Histidinol-phosphatase (EC 3.1.3.15), encoded by hisB.
- H2O + L-Histidinol + 2 Nicotinamide adenine dinucleotide => 3 H+ + L-Histidine + 2 Nicotinamide adenine dinucleotide - reduced in the cytosol. Histidinol dehydrogenase (EC 1.1.1.23), encoded by hisD.

Genes: hisG, hisH, hisF, hisB, hisD, hisC, hisI, hisA, prsA